hypothetical protein (PA1893)

Organism: Pseudomonas aeruginosa PAO1
Location: Periplasmic
General function: antibiotic biosynthetic process
Specific function: hydrolase activity, hydrolase activity, acting on carbon-nitrogen (but not peptide) bonds, in linear amides